dibenzo(a,h)pyrene
Rattus norvegicus, Comparative Toxicogenomics Database, MeSH C031195

Effects on cell and tissue processes:
- dibenzo(a,h)pyrene results in increased cellular response to 2,3,7,8-tetrachlorodibenzodioxine, in Hepatocytes, Cell Line, Tumor (PMID 26022396)
- [dibenzo(a,h)pyrene results in increased cellular response to 2,3,7,8-tetrachlorodibenzodioxine] which results in increased positive regulation of transcription from RNA polymerase II promoter involved in cellular response to chemical stimulus, in Hepatocytes, Cell Line, Tumor (PMID 26022396)
- dibenzo(a,h)pyrene results in increased cellular response to organic cyclic compound, in Hepatocytes, Cell Line, Tumor (PMID 26022396)
- [dibenzo(a,h)pyrene results in increased cellular response to organic cyclic compound] which results in increased positive regulation of transcription from RNA polymerase II promoter involved in cellular response to chemical stimulus, in Hepatocytes, Cell Line, Tumor (PMID 26022396)
